Relations of Homo sapiens BARHL1 in Comparative Toxicogenomics Database, through Pathway Commons
This database curates links between chemicals and genes. Its gene-to-gene pairs are inferred by rule, often only because both genes are linked to the same chemical, so the cited papers may not show a direct effect.

BARHL1 has its expression controlled by NOG [PMID 27188386].
BARHL1 is affected by (+)-catechin [PMID 21882252]; 3,3',5,5'-tetrabromobisphenol A [PMID 31326446]; 4,4'-sulfonyldiphenol [PMID 31601247]; 4-(N-nitrosomethylamino)-1-(3-pyridyl)butan-1-one [PMID 21882252]; N(alpha)-methyl-L-tryptophan [PMID 31054353]; Tetrachlorobisphenol A [PMID 31326446]; aflatoxin B1 [PMID 27153756]; aristolochic acid A [PMID 33212167]; benzo[a]pyrene [PMID 21882252, 27901495]; clothianidin [PMID 31626844]; decabromodiphenyl ether [PMID 31326446]; dorsomorphin [PMID 27188386]; fonofos [PMID 22847954]; fulvestrant [PMID 31601247]; parathion [PMID 22847954]; terbufos [PMID 22847954]; trichostatin A [PMID 24935251]; valproic acid [PMID 26272509, 27188386].